EC 2.7.1.21: thymidine kinase (BRENDA) (part 6 of 8)
Reaction: ATP + thymidine = ADP + dTMP

Protein in Leishmania major: studied in [Birringer 2005]; Q4QC75 [Timm 2015]
Reaction and mechanism in Leishmania major: ATP + thymidine = ADP + dTMP (active site structure) [Birringer 2005]
Natural substrates and products in Leishmania major: ATP + 2'-deoxythymidine -> ADP + 2'-deoxythymidine 5'-phosphate [Birringer 2005]
Substrates and products in Leishmania major: ATP + 2'-deoxythymidine -> ADP + 2'-deoxythymidine 5'-phosphate [Timm 2015]; ATP + 2'-deoxyuridine -> ADP + 2'-deoxyuridine 5'-phosphate [Timm 2015]; ATP + 3'-azido-3'-deoxythymidine -> ADP + 3'-azido-3'-deoxythymidine 5'-phosphate [Timm 2015]; ATP + 5-bromo-2'-deoxyuridine -> ADP + 5-bromo-2'-deoxyuridine 5'-phosphate [Timm 2015]; ATP + 5-fluoro-2'-deoxyuridine -> ADP + 5-fluoro-2'-deoxyuridine 5'-phosphate [Timm 2015]; ATP + 5-hydroxymethyl-2'-deoxyuridine -> ADP + 5-hydroxymethyl-2'-deoxyuridine 5'-phosphate [Timm 2015]; ATP + uridine -> ADP + uridine 5'-phosphate [Timm 2015]
Cofactors in Leishmania major: ATP [Birringer 2005]
Metals and ions in Leishmania major: Mg2+ [Birringer 2005]; Zn2+ (enzyme contains a zinc finger binding motif) [Birringer 2005]
Inhibitors (-) in Leishmania major: dTTP (binds to the active site) [Birringer 2005]; dTTP [Timm 2015]; dUTP [Timm 2015]; P1-(5'-adenosyl)-P5-(5'-thymidyl)pentaphosphate [Timm 2015]
IC50 in Leishmania major: 0.0011 mM for P1-(5'-adenosyl)-P5-(5'-thymidyl)pentaphosphate (pH 7.4, 37°C) [Timm 2015]; 0.0038 mM for dTTP (Hill coefficient 1.6, pH 7.4, 37°C) [Timm 2015]; 0.187 mM for dUTP (pH 7.4, 37°C) [Timm 2015]
KM in Leishmania major: 0.0011 mM for 2'-deoxythymidine (pH 7.4, 25°C) [Timm 2015]; 0.002 mM for 5-bromo-2'-deoxyuridine (pH 7.4, 25°C) [Timm 2015]; 0.003 mM for 3'-azido-3'-deoxythymidine (pH 7.4, 25°C) [Timm 2015]; 0.0057 mM for 5-fluoro-2'-deoxyuridine (pH 7.4, 25°C) [Timm 2015]; 0.011 mM for 2'-deoxyuridine (pH 7.4, 25°C) [Timm 2015]; 0.058 mM for ATP (K0.5 value, Hill coefficient 1.6, pH 7.4, 25°C) [Timm 2015]; 0.0967 mM for 5-hydroxymethyl-2'-deoxyuridine (pH 7.4, 25°C) [Timm 2015]; 1.462 mM for uridine (pH 7.4, 25°C) [Timm 2015]
kcat in Leishmania major: 0.44 s-1 for uridine (pH 7.4, 25°C) [Timm 2015]; 1.97 s-1 for 3'-azido-3'-deoxythymidine (pH 7.4, 25°C) [Timm 2015]; 2.82 s-1 for 5-hydroxymethyl-2'-deoxyuridine (pH 7.4, 25°C) [Timm 2015]; 3.06 s-1 for 2'-deoxyuridine (pH 7.4, 25°C) [Timm 2015]; 3.47 s-1 for 5-bromo-2'-deoxyuridine (pH 7.4, 25°C) [Timm 2015]; 4.66 s-1 for 5-fluoro-2'-deoxyuridine (pH 7.4, 25°C) [Timm 2015]; 262 s-1 for 2'-deoxythymidine (pH 7.4, 25°C) [Timm 2015]
kcat/KM in Leishmania major: 0.03 mM-1 s-1 for uridine (pH 7.4, 25°C) [Timm 2015]; 29.1 mM-1 s-1 for 5-hydroxymethyl-2'-deoxyuridine (pH 7.4, 25°C) [Timm 2015]; 276 mM-1 s-1 for 2'-deoxyuridine (pH 7.4, 25°C) [Timm 2015]; 651 mM-1 s-1 for 3'-azido-3'-deoxythymidine (pH 7.4, 25°C) [Timm 2015]; 814 mM-1 s-1 for 5-fluoro-2'-deoxyuridine (pH 7.4, 25°C) [Timm 2015]; 1690 mM-1 s-1 for 5-bromo-2'-deoxyuridine (pH 7.4, 25°C) [Timm 2015]; 2380 mM-1 s-1 for 2'-deoxythymidine (pH 7.4, 25°C) [Timm 2015]
Specific activity in Leishmania major: 4.5 µmol/min/mg (substrates 2'-deoxythymidine, ATP, pH 7.4, 25°C) [Timm 2015]
Localisation in Leishmania major: cytosol [Birringer 2005]
Subunits in Leishmania major: tetramer (4 * 33602, calculated and MALDI-TOF) [Timm 2015]
Molecular weight in Leishmania major: 90000 Da (SEDFIT analysis) [Timm 2015]
pH optimum in Leishmania major: 8 [Timm 2015]
Storage in Leishmania major: -80°C, stable for several weeks [Timm 2015]
Crystal structure in Leishmania major: structures of holo forms of the enzyme, in complex with substrate dThd and the non-hydrolysable ATP-analogue P1-(5'-adenosyl)P5-(5'-thymidyl)pentaphosphate [Timm 2015]
Cloning in Leishmania major: expression in Escherichia coli [Timm 2015]
Names used in Leishmania major: TK1 [Birringer 2005]; type II thymidine kinase 1 [Birringer 2005]; LMJF_21_1210 [Timm 2015]

Protein in Caenorhabditis elegans: studied in [Skovgaard 2012]; thk-1 (G5EEZ5) [Mutahir 2013]
Substrates and products in Caenorhabditis elegans: ATP + 3'-azido-3'-deoxythymidine -> ADP + 3'-azido-3'-deoxythymidine 5'-phosphate [Skovgaard 2012]; ATP + deoxycytidine -> ADP + dCMP (substrate for mutant enzymes M42I and L134A) [Skovgaard 2012]; ATP + deoxyguanosine -> ADP + dGMP (substrate for mutant enzymes S182T and S182A) [Skovgaard 2012]; ATP + thymidine -> ADP + dTMP [Skovgaard 2012, Mutahir 2013]; the wild type enzyme shows no activity with deoxycytidine and deoxyadenosine [Skovgaard 2012]
KM in Caenorhabditis elegans: 0.0013 mM for thymidine (mutant enzyme S182T, in 50 mM Tris-HCl, pH 7.5, 10 mM dithiothreitol, 2.5 mM MgCl2, 0.5 mM CHAPS, 3 mM NaF, 0.5 mg/ml bovine serum albumin and 2.5 mM ATP, temperature not specified in the publication) [Skovgaard 2012]; 0.0023 mM for thymidine (wild type enzyme, in 50 mM Tris-HCl, pH 7.5, 10 mM dithiothreitol, 2.5 mM MgCl2, 0.5 mM CHAPS, 3 mM NaF, 0.5 mg/ml bovine serum albumin and 2.5 mM ATP, temperature not specified in the publication) [Skovgaard 2012]; 0.0036 mM for deoxycytidine (mutant enzyme M42I, in 50 mM Tris-HCl, pH 7.5, 10 mM dithiothreitol, 2.5 mM MgCl2, 0.5 mM CHAPS, 3 mM NaF, 0.5 mg/ml bovine serum albumin and 2.5 mM ATP, temperature not specified in the publication) [Skovgaard 2012]; 0.012 mM for 3'-azido-3'-deoxythymidine (wild type enzyme, in 50 mM Tris-HCl, pH 7.5, 10 mM dithiothreitol, 2.5 mM MgCl2, 0.5 mM CHAPS, 3 mM NaF, 0.5 mg/ml bovine serum albumin and 2.5 mM ATP, temperature not specified in the publication) [Skovgaard 2012]; 0.018 mM for 3'-azido-3'-deoxythymidine (mutant enzyme S182T, in 50 mM Tris-HCl, pH 7.5, 10 mM dithiothreitol, 2.5 mM MgCl2, 0.5 mM CHAPS, 3 mM NaF, 0.5 mg/ml bovine serum albumin and 2.5 mM ATP, temperature not specified in the publication) [Skovgaard 2012]; 0.074 mM for thymidine (mutant enzyme S182A, in 50 mM Tris-HCl, pH 7.5, 10 mM dithiothreitol, 2.5 mM MgCl2, 0.5 mM CHAPS, 3 mM NaF, 0.5 mg/ml bovine serum albumin and 2.5 mM ATP, temperature not specified in the publication) [Skovgaard 2012]; 0.336 mM for thymidine (mutant enzyme L134A, in 50 mM Tris-HCl, pH 7.5, 10 mM dithiothreitol, 2.5 mM MgCl2, 0.5 mM CHAPS, 3 mM NaF, 0.5 mg/ml bovine serum albumin and 2.5 mM ATP, temperature not specified in the publication) [Skovgaard 2012]; 0.406 mM for 3'-azido-3'-deoxythymidine (mutant enzyme S182A, in 50 mM Tris-HCl, pH 7.5, 10 mM dithiothreitol, 2.5 mM MgCl2, 0.5 mM CHAPS, 3 mM NaF, 0.5 mg/ml bovine serum albumin and 2.5 mM ATP, temperature not specified in the publication) [Skovgaard 2012]; 0.565 mM for thymidine (mutant enzyme M42I, in 50 mM Tris-HCl, pH 7.5, 10 mM dithiothreitol, 2.5 mM MgCl2, 0.5 mM CHAPS, 3 mM NaF, 0.5 mg/ml bovine serum albumin and 2.5 mM ATP, temperature not specified in the publication) [Skovgaard 2012]; 2.318 mM for 3'-azido-3'-deoxythymidine (mutant enzyme M42I, in 50 mM Tris-HCl, pH 7.5, 10 mM dithiothreitol, 2.5 mM MgCl2, 0.5 mM CHAPS, 3 mM NaF, 0.5 mg/ml bovine serum albumin and 2.5 mM ATP, temperature not specified in the publication) [Skovgaard 2012]
KM in Caenorhabditis elegans: 0.0006 mM for thymidine (in the presence of 2.5 mM ATP, in 50 mM Tris/HCl (pH 8.0), 2.5 mM MgCl2, 10 mM dithiothreitol, 0.5 mM CHAPS, 3 mg/ml bovine serum albumin, temperature not specified in the publication) [Mutahir 2013]; 0.0009 mM for thymidine (in the absence of ATP, in 50 mM Tris/HCl (pH 8.0), 2.5 mM MgCl2, 10 mM dithiothreitol, 0.5 mM CHAPS, 3 mg/ml bovine serum albumin, temperature not specified in the publication) [Mutahir 2013]
kcat in Caenorhabditis elegans: 0.17 s-1 for deoxycytidine (mutant enzyme M42I, in 50 mM Tris-HCl, pH 7.5, 10 mM dithiothreitol, 2.5 mM MgCl2, 0.5 mM CHAPS, 3 mM NaF, 0.5 mg/ml bovine serum albumin and 2.5 mM ATP, temperature not specified in the publication) [Skovgaard 2012]; 0.58 s-1 for 3'-azido-3'-deoxythymidine (mutant enzyme S182A, in 50 mM Tris-HCl, pH 7.5, 10 mM dithiothreitol, 2.5 mM MgCl2, 0.5 mM CHAPS, 3 mM NaF, 0.5 mg/ml bovine serum albumin and 2.5 mM ATP, temperature not specified in the publication) [Skovgaard 2012]; 0.74 s-1 for thymidine (mutant enzyme S182A, in 50 mM Tris-HCl, pH 7.5, 10 mM dithiothreitol, 2.5 mM MgCl2, 0.5 mM CHAPS, 3 mM NaF, 0.5 mg/ml bovine serum albumin and 2.5 mM ATP, temperature not specified in the publication) [Skovgaard 2012]; 0.81 s-1 for 3'-azido-3'-deoxythymidine (mutant enzyme M42I, in 50 mM Tris-HCl, pH 7.5, 10 mM dithiothreitol, 2.5 mM MgCl2, 0.5 mM CHAPS, 3 mM NaF, 0.5 mg/ml bovine serum albumin and 2.5 mM ATP, temperature not specified in the publication) [Skovgaard 2012]; 0.97 s-1 for thymidine (mutant enzyme S182T, in 50 mM Tris-HCl, pH 7.5, 10 mM dithiothreitol, 2.5 mM MgCl2, 0.5 mM CHAPS, 3 mM NaF, 0.5 mg/ml bovine serum albumin and 2.5 mM ATP, temperature not specified in the publication) [Skovgaard 2012]; 1.5 s-1 for 3'-azido-3'-deoxythymidine (mutant enzyme S182T, in 50 mM Tris-HCl, pH 7.5, 10 mM dithiothreitol, 2.5 mM MgCl2, 0.5 mM CHAPS, 3 mM NaF, 0.5 mg/ml bovine serum albumin and 2.5 mM ATP, temperature not specified in the publication) [Skovgaard 2012]; 2.8 s-1 for thymidine (mutant enzyme M42I, in 50 mM Tris-HCl, pH 7.5, 10 mM dithiothreitol, 2.5 mM MgCl2, 0.5 mM CHAPS, 3 mM NaF, 0.5 mg/ml bovine serum albumin and 2.5 mM ATP, temperature not specified in the publication) [Skovgaard 2012]; 4.9 s-1 for thymidine (mutant enzyme L134A, in 50 mM Tris-HCl, pH 7.5, 10 mM dithiothreitol, 2.5 mM MgCl2, 0.5 mM CHAPS, 3 mM NaF, 0.5 mg/ml bovine serum albumin and 2.5 mM ATP, temperature not specified in the publication) [Skovgaard 2012]; 6.4 s-1 for thymidine (wild type enzyme, in 50 mM Tris-HCl, pH 7.5, 10 mM dithiothreitol, 2.5 mM MgCl2, 0.5 mM CHAPS, 3 mM NaF, 0.5 mg/ml bovine serum albumin and 2.5 mM ATP, temperature not specified in the publication) [Skovgaard 2012]; 9.3 s-1 for 3'-azido-3'-deoxythymidine (wild type enzyme, in 50 mM Tris-HCl, pH 7.5, 10 mM dithiothreitol, 2.5 mM MgCl2, 0.5 mM CHAPS, 3 mM NaF, 0.5 mg/ml bovine serum albumin and 2.5 mM ATP, temperature not specified in the publication) [Skovgaard 2012]
kcat/KM in Caenorhabditis elegans: 0.0019 mM-1 s-1 for deoxycytidine (mutant enzyme L134A, in 50 mM Tris-HCl, pH 7.5, 10 mM dithiothreitol, 2.5 mM MgCl2, 0.5 mM CHAPS, 3 mM NaF, 0.5 mg/ml bovine serum albumin and 2.5 mM ATP, temperature not specified in the publication) [Skovgaard 2012]; 0.0028 mM-1 s-1 for thymidine (wild type enzyme, in 50 mM Tris-HCl, pH 7.5, 10 mM dithiothreitol, 2.5 mM MgCl2, 0.5 mM CHAPS, 3 mM NaF, 0.5 mg/ml bovine serum albumin and 2.5 mM ATP, temperature not specified in the publication) [Skovgaard 2012]; 0.0066 mM-1 s-1 for deoxyguanosine (mutant enzyme S182A, in 50 mM Tris-HCl, pH 7.5, 10 mM dithiothreitol, 2.5 mM MgCl2, 0.5 mM CHAPS, 3 mM NaF, 0.5 mg/ml bovine serum albumin and 2.5 mM ATP, temperature not specified in the publication) [Skovgaard 2012]; 0.048 mM-1 s-1 for deoxycytidine (mutant enzyme M42I, in 50 mM Tris-HCl, pH 7.5, 10 mM dithiothreitol, 2.5 mM MgCl2, 0.5 mM CHAPS, 3 mM NaF, 0.5 mg/ml bovine serum albumin and 2.5 mM ATP, temperature not specified in the publication) [Skovgaard 2012]; 0.078 mM-1 s-1 for 3'-azido-3'-deoxythymidine (wild type enzyme, in 50 mM Tris-HCl, pH 7.5, 10 mM dithiothreitol, 2.5 mM MgCl2, 0.5 mM CHAPS, 3 mM NaF, 0.5 mg/ml bovine serum albumin and 2.5 mM ATP, temperature not specified in the publication) [Skovgaard 2012]; 0.23 mM-1 s-1 for deoxyguanosine (mutant enzyme S182T, in 50 mM Tris-HCl, pH 7.5, 10 mM dithiothreitol, 2.5 mM MgCl2, 0.5 mM CHAPS, 3 mM NaF, 0.5 mg/ml bovine serum albumin and 2.5 mM ATP, temperature not specified in the publication) [Skovgaard 2012]; 0.35 mM-1 s-1 for 3'-azido-3'-deoxythymidine (mutant enzyme M42I, in 50 mM Tris-HCl, pH 7.5, 10 mM dithiothreitol, 2.5 mM MgCl2, 0.5 mM CHAPS, 3 mM NaF, 0.5 mg/ml bovine serum albumin and 2.5 mM ATP, temperature not specified in the publication) [Skovgaard 2012]; 0.49 mM-1 s-1 for 3'-azido-3'-deoxythymidine (mutant enzyme L134A, in 50 mM Tris-HCl, pH 7.5, 10 mM dithiothreitol, 2.5 mM MgCl2, 0.5 mM CHAPS, 3 mM NaF, 0.5 mg/ml bovine serum albumin and 2.5 mM ATP, temperature not specified in the publication) [Skovgaard 2012]; 1.4 mM-1 s-1 for 3'-azido-3'-deoxythymidine (mutant enzyme S182A, in 50 mM Tris-HCl, pH 7.5, 10 mM dithiothreitol, 2.5 mM MgCl2, 0.5 mM CHAPS, 3 mM NaF, 0.5 mg/ml bovine serum albumin and 2.5 mM ATP, temperature not specified in the publication) [Skovgaard 2012]; 5 mM-1 s-1 for thymidine (mutant enzyme M42I, in 50 mM Tris-HCl, pH 7.5, 10 mM dithiothreitol, 2.5 mM MgCl2, 0.5 mM CHAPS, 3 mM NaF, 0.5 mg/ml bovine serum albumin and 2.5 mM ATP, temperature not specified in the publication) [Skovgaard 2012]
kcat/KM in Caenorhabditis elegans: 10 mM-1 s-1 for thymidine (mutant enzyme S182A, in 50 mM Tris-HCl, pH 7.5, 10 mM dithiothreitol, 2.5 mM MgCl2, 0.5 mM CHAPS, 3 mM NaF, 0.5 mg/ml bovine serum albumin and 2.5 mM ATP, temperature not specified in the publication) [Skovgaard 2012]; 15 mM-1 s-1 for thymidine (mutant enzyme L134A, in 50 mM Tris-HCl, pH 7.5, 10 mM dithiothreitol, 2.5 mM MgCl2, 0.5 mM CHAPS, 3 mM NaF, 0.5 mg/ml bovine serum albumin and 2.5 mM ATP, temperature not specified in the publication) [Skovgaard 2012]; 98 mM-1 s-1 for 3'-azido-3'-deoxythymidine (mutant enzyme S182T, in 50 mM Tris-HCl, pH 7.5, 10 mM dithiothreitol, 2.5 mM MgCl2, 0.5 mM CHAPS, 3 mM NaF, 0.5 mg/ml bovine serum albumin and 2.5 mM ATP, temperature not specified in the publication) [Skovgaard 2012]; 750 mM-1 s-1 for thymidine (mutant enzyme S182T, in 50 mM Tris-HCl, pH 7.5, 10 mM dithiothreitol, 2.5 mM MgCl2, 0.5 mM CHAPS, 3 mM NaF, 0.5 mg/ml bovine serum albumin and 2.5 mM ATP, temperature not specified in the publication) [Skovgaard 2012]
Variants in Caenorhabditis elegans: L143A (the mutant shows reduced catalytic efficiency with thymidine compared to the wild type enzyme and exhibits activity towards deoxyguanosine) [Skovgaard 2012]; M42I (the mutation has a negative impact on enzyme activity with thymidine as the substrate, affecting both the Km (250fold increase) and the kcat (2fold increase) values) [Skovgaard 2012]; S182A (the mutant shows reduced catalytic efficiency with thymidine compared to the wild type enzyme and exhibits activity towards deoxyguanosine) [Skovgaard 2012]; S182T (the mutant shows reduced catalytic efficiency with thymidine compared to the wild type enzyme and exhibits activity towards deoxyguanosine) [Skovgaard 2012]
Subunits in Caenorhabditis elegans: homotetramer (4 * 29700, calculated from amino acid sequence) [Mutahir 2013]
Molecular weight in Caenorhabditis elegans: 29700 Da (4 * 29700, calculated from amino acid sequence) [Mutahir 2013]; 130000 Da (gel filtration) [Mutahir 2013]
Cloning in Caenorhabditis elegans: expressed in Escherichia coli BL21 cells [Skovgaard 2012]; expressed in Escherichia coli BL21(DE3) cells [Mutahir 2013]
Names used in Caenorhabditis elegans: thymidine kinase 1 [Skovgaard 2012, Mutahir 2013]; TK1 [Skovgaard 2012, Mutahir 2013]

Protein in Arabidopsis thaliana: TK1B (Q9FN47), TK1A (Q9S750) (TK1B (Q9FN47): the thymidine kinases from Gram-positive bacteria are more closely related to the eukaryotic thymidine kinase 1 enzymes than are thymidine kinases from Gram-negative bacteria; TK1A (Q9S750): the thymidine kinases from Gram-positive bacteria are more closely related to the eukaryotic thymidine kinase 1 enzymes than are thymidine kinases from Gram-negative bacteria) [Sandrini 2006]; TK1A (Q8LDP6), TK1B (Q9FN47) (TK1A (Q8LDP6): ecotype Columbia-0; TK1B (Q9FN47): ecotype Columbia-0) [Clausen 2012]; TK1A (Q9S750), TK1B (Q9FN47) (subunits alpha and beta) [Mutahir 2013]
Substrates and products in Arabidopsis thaliana: ATP + 3'-azido-3'-deoxythymidine -> ADP + 3'-azido-3'-deoxythymidine 5'-phosphate [Clausen 2012]; ATP + deoxyuridine -> ADP + dUMP [Clausen 2012]; ATP + thymidine -> ADP + dTMP (best substrate) [Clausen 2012]; ATP + thymidine -> ADP + dTMP [Mutahir 2013]
KM in Arabidopsis thaliana: 0.00038 mM for 3'-azido-3'-deoxythymidine (isoform TK1b, pH and temperature not specified in the publication) [Clausen 2012]; 0.00062 mM for thymidine (isoform TK1a, pH and temperature not specified in the publication) [Clausen 2012]; 0.0014 mM for thymidine (isoform TK1b, pH and temperature not specified in the publication) [Clausen 2012]; 0.0027 mM for 3'-azido-3'-deoxythymidine (isoform TK1a, pH and temperature not specified in the publication) [Clausen 2012]; 0.0066 mM for deoxyuridine (isoform TK1b, pH and temperature not specified in the publication) [Clausen 2012]; 0.015 mM for deoxyuridine (isoform TK1a, pH and temperature not specified in the publication) [Clausen 2012]; 0.0006 mM for thymidine (subunit alpha, in the absence of ATP, in 50 mM Tris/HCl (pH 8.0), 2.5 mM MgCl2, 10 mM dithiothreitol, 0.5 mM CHAPS, 3 mg/ml bovine serum albumin, temperature not specified in the publication) [Mutahir 2013]; 0.0007 mM for thymidine (subunit alpha, in the presence of 2.5 mM ATP, in 50 mM Tris/HCl (pH 8.0), 2.5 mM MgCl2, 10 mM dithiothreitol, 0.5 mM CHAPS, 3 mg/ml bovine serum albumin, temperature not specified in the publication) [Mutahir 2013]; 0.0009 mM for thymidine (subunit beta, in the absence of ATP, in 50 mM Tris/HCl (pH 8.0), 2.5 mM MgCl2, 10 mM dithiothreitol, 0.5 mM CHAPS, 3 mg/ml bovine serum albumin, temperature not specified in the publication) [Mutahir 2013]; 0.0009 mM for thymidine (subunit beta, in the presence of 2.5 mM ATP, in 50 mM Tris/HCl (pH 8.0), 2.5 mM MgCl2, 10 mM dithiothreitol, 0.5 mM CHAPS, 3 mg/ml bovine serum albumin, temperature not specified in the publication) [Mutahir 2013]
kcat in Arabidopsis thaliana: 0.009 s-1 for 3'-azido-3'-deoxythymidine (isoform TK1b, pH and temperature not specified in the publication) [Clausen 2012]; 0.02 s-1 for thymidine (isoform TK1b, pH and temperature not specified in the publication) [Clausen 2012]; 0.045 s-1 for deoxyuridine (isoform TK1b, pH and temperature not specified in the publication) [Clausen 2012]; 0.13 s-1 for 3'-azido-3'-deoxythymidine (isoform TK1a, pH and temperature not specified in the publication) [Clausen 2012]; 0.48 s-1 for thymidine (isoform TK1a, pH and temperature not specified in the publication) [Clausen 2012]; 1.5 s-1 for deoxyuridine (isoform TK1a, pH and temperature not specified in the publication) [Clausen 2012]
kcat/KM in Arabidopsis thaliana: 6.8 mM-1 s-1 for deoxyuridine (isoform TK1b, pH and temperature not specified in the publication) [Clausen 2012]; 14 mM-1 s-1 for thymidine (isoform TK1b, pH and temperature not specified in the publication) [Clausen 2012]; 22 mM-1 s-1 for 3'-azido-3'-deoxythymidine (isoform TK1b, pH and temperature not specified in the publication) [Clausen 2012]; 48 mM-1 s-1 for 3'-azido-3'-deoxythymidine (isoform TK1a, pH and temperature not specified in the publication) [Clausen 2012]; 150 mM-1 s-1 for deoxyuridine (isoform TK1a, pH and temperature not specified in the publication) [Clausen 2012]; 770 mM-1 s-1 for thymidine (isoform TK1a, pH and temperature not specified in the publication) [Clausen 2012]
Function in Arabidopsis thaliana: malfunction (TK1a/TK1b double mutants die at an early stage) [Clausen 2012]
Source tissue in Arabidopsis thaliana: bud [Clausen 2012]; silique [Clausen 2012]
Subunits in Arabidopsis thaliana: x * 26100, isoform TK1a, calculated from amino acid sequence [Clausen 2012]; x * 30700, isoform TK1b, calculated from amino acid sequence [Clausen 2012]; heterotetramer (2 * 26000 + 2 * 30700, calculated from amino acid sequence) [Mutahir 2013]
Molecular weight in Arabidopsis thaliana: 26100 Da (x * 26100, isoform TK1a, calculated from amino acid sequence) [Clausen 2012]; 30700 Da (x * 30700, isoform TK1b, calculated from amino acid sequence) [Clausen 2012]; 26000 Da (2 * 26000 + 2 * 30700, calculated from amino acid sequence) [Mutahir 2013]; 30700 Da (2 * 26000 + 2 * 30700, calculated from amino acid sequence) [Mutahir 2013]; 32000 Da (for subunit alpha pre-incubated without ATP, two different peaks at 52000 and 32000 Da are obtained during gel filtration) [Mutahir 2013]; 49000 Da (subunit beta, gel filtration) [Mutahir 2013]; 52000 Da (for subunit alpha pre-incubated without ATP, two different peaks at 52000 and 32000 Da are obtained during gel filtration) [Mutahir 2013]
Cloning in Arabidopsis thaliana: expressed in Escherichia coli KY895 cells [Clausen 2012]; expressed in Escherichia coli BL21(DE3) cells [Mutahir 2013]
Names used in Arabidopsis thaliana: TK1a [Sandrini 2006]; TK1b [Sandrini 2006]; thymidine kinase 1 [Clausen 2012, Mutahir 2013]; TK1 [Clausen 2012, Mutahir 2013]; TK1a (isoform) [Clausen 2012]; TK1b (isoform) [Clausen 2012]

Protein in Cryptosporidium parvum: studied in [Sun 2010a]
Substrates and products in Cryptosporidium parvum: ATP + 2',3'-didehydro-2',3'-dideoxythymidine -> ADP + 2',3'-didehydro-2',3'-dideoxythymidine 5'-phosphate (12% activity compared to thymidine) [Sun 2010a]; ATP + 3'-azido-2',3'-dideoxythymidine -> ADP + 3'-azido-2',3'-dideoxythymidine 5'-phosphate (60% activity compared to thymidine) [Sun 2010a]; ATP + 5-bromodeoxyuridine -> ADP + 5-bromodeoxyuridine 5'-phosphate (84% activity compared to thymidine) [Sun 2010a]; ATP + 5-chlorodeoxyuridine -> ADP + 5-chlorodeoxyuridine 5'-phosphate (110% activity compared to thymidine) [Sun 2010a]; ATP + 5-fluoro-2'-deoxyuridine -> ADP + 5-fluoro-2'-deoxyuridine 5'-phosphate (good substrate, 120% activity compared to thymidine) [Sun 2010a]; ATP + 5-iododeoxyuridine -> ADP + 5-iododeoxyuridine 5'-phosphate (89% activity compared to thymidine) [Sun 2010a]; ATP + beta-L-thymidine -> ADP + beta-L-thymidine 5'-phosphate (less than 5% activity compared to thymidine) [Sun 2010a]; ATP + deoxycytidine -> ADP + dCMP (7% activity compared to thymidine) [Sun 2010a]; ATP + deoxyuridine -> ADP + dUMP (69% activity compared to thymidine) [Sun 2010a]; ATP + guanosine -> ADP + GMP (1% activity compared to thymidine) [Sun 2010a]; ATP + thymidine -> ADP + dTMP (100% activity) [Sun 2010a]; ATP + trifluoromethylthymidine -> ADP + trifluoromethylthymidine 5-phosphate (good substrate, 130% activity compared to thymidine) [Sun 2010a]; dGTP + thymidine -> dGDP + dTMP (99% activity compared to ATP) [Sun 2010a]; GTP + thymidine -> GDP + dTMP (42% activity compared to ATP) [Sun 2010a]; CTP, diphosphate, uridine, adenosine, cytosine, deoxyguanosine, deoxyguanosine, dTMP, thymine 1-beta-D-arabinofuranoside, 1-beta-D-arabinofuranosylcytosine, acyclovir, and 5-iodo-2'-deoxycytidine are no substrates [Sun 2010a]; UTP + thymidine -> UDP + dTMP (17% activity compared to ATP) [Sun 2010a]
Activators (+) in Cryptosporidium parvum: dCDP (dCDP activates the enzyme 2.5old) [Sun 2010a]; dCTP (dCTP is not a phosphate donor, but instead activates the enzyme 7fold) [Sun 2010a]; the enzyme is not activated by dATP or dGTP [Sun 2010a]
Inhibitors (-) in Cryptosporidium parvum: dTTP [Sun 2010a]
KM in Cryptosporidium parvum: 0.022 mM for trifluoromethylthymidine (at pH 7.8 and 25°C) [Sun 2010a]; 0.032 mM for 3'-azido-2',3'-dideoxythymidine (at pH 7.8 and 25°C) [Sun 2010a]; 0.04 mM for 5-fluoro-2'-deoxyuridine (at pH 7.8 and 25°C) [Sun 2010a]; 0.048 mM for thymidine (at pH 7.8 and 25°C) [Sun 2010a]; 0.05 mM for 2',3'-didehydro-2',3'-dideoxythymidine (at pH 7.8 and 25°C) [Sun 2010a]; 0.118 mM for deoxyuridine (at pH 7.8 and 25°C) [Sun 2010a]; 0.14 mM for ATP (at pH 7.8 and 25°C) [Sun 2010a]; 0.29 mM for beta-L-thymidine (at pH 7.8 and 25°C) [Sun 2010a]
kcat in Cryptosporidium parvum: 0.007 s-1 for beta-L-thymidine (at pH 7.8 and 25°C) [Sun 2010a]; 0.03 s-1 for 2',3'-didehydro-2',3'-dideoxythymidine (at pH 7.8 and 25°C) [Sun 2010a]; 0.17 s-1 for 3'-azido-2',3'-dideoxythymidine (at pH 7.8 and 25°C) [Sun 2010a]; 0.24 s-1 for 5-fluoro-2'-deoxyuridine (at pH 7.8 and 25°C) [Sun 2010a]; 0.28 s-1 for ATP (at pH 7.8 and 25°C) [Sun 2010a]; 0.28 s-1 for thymidine (at pH 7.8 and 25°C) [Sun 2010a]; 0.36 s-1 for trifluoromethylthymidine (at pH 7.8 and 25°C) [Sun 2010a]; 0.53 s-1 for deoxyuridine (at pH 7.8 and 25°C) [Sun 2010a]
kcat/KM in Cryptosporidium parvum: 0.0024 mM-1 s-1 for beta-L-thymidine (at pH 7.8 and 25°C) [Sun 2010a]; 0.064 mM-1 s-1 for 2',3'-didehydro-2',3'-dideoxythymidine (at pH 7.8 and 25°C) [Sun 2010a]; 2.3 mM-1 s-1 for ATP (at pH 7.8 and 25°C) [Sun 2010a]; 4.5 mM-1 s-1 for deoxyuridine (at pH 7.8 and 25°C) [Sun 2010a]; 4.8 mM-1 s-1 for thymidine (at pH 7.8 and 25°C) [Sun 2010a]; 5 mM-1 s-1 for 3'-azido-2',3'-dideoxythymidine (at pH 7.8 and 25°C) [Sun 2010a]; 5.8 mM-1 s-1 for 5-fluoro-2'-deoxyuridine (at pH 7.8 and 25°C) [Sun 2010a]; 6.4 mM-1 s-1 for trifluoromethylthymidine (at pH 7.8 and 25°C) [Sun 2010a]
Subunits in Cryptosporidium parvum: trimer (3 * 23300, calculated from amino acid sequence) [Sun 2010a]
Molecular weight in Cryptosporidium parvum: 23300 Da (3 * 23300, calculated from amino acid sequence) [Sun 2010a]; 70000 Da (gel filtration) [Sun 2010a]
Cloning in Cryptosporidium parvum: expressed in Escherichia coli BL21(DE3) cells [Sun 2010a]
Purification in Cryptosporidium parvum: 3'-aminothymidine-Sepharose resin column chromatography and HisTrap column chromatography [Sun 2010a]

Protein in Thermotoga maritima: tdk (Q9WYN2) [Lutz 2007]
Substrates and products in Thermotoga maritima: ATP + 2',3'-dideoxy-2',3'-didehydrothymidine -> ADP + 2',3'-dideoxy-2',3'-didehydrothymidine 5'-phosphate [Lutz 2007]; ATP + 2',3'-dideoxy-3'-azidothymidine -> ADP + 2',3'-dideoxy-3'-azidothymidine 5'-phosphate [Lutz 2007]; ATP + 2',3'-dideoxythymidine -> ADP + 2',3'-dideoxythymidine 5'-phosphate [Lutz 2007]; ATP + 2'-deoxyuridine -> ADP + 2'-deoxyuridine 5'-phosphate [Lutz 2007]; ATP + 2'-fluoro-5-methyl-beta-L-arabinofuranosyluracil -> ADP + 2'-fluoro-5-methyl-beta-L-arabinofuranosyluracil 5'-phosphate [Lutz 2007]; ATP + 5-fluoro-2'-deoxyuridine -> ADP + 5-fluoro-2'-deoxyuridine 5'-phosphate [Lutz 2007]; ATP + dioxolane thymidine -> ADP + dioxolane thymidine 5'-phosphate [Lutz 2007]; ATP + thymidine -> ADP + dTMP [Lutz 2007]; no activity with uridine, L-thymidine or 2',3'-dideoxyuridine [Lutz 2007]
KM in Thermotoga maritima: 0.0005 mM for thymidine (37°C, pH not specified in the publication) [Lutz 2007]; 0.00065 mM for 2',3'-dideoxy-3'-azidothymidine (37°C, pH not specified in the publication) [Lutz 2007]; 0.001 mM for 5-fluoro-2'-deoxyuridine (37°C, pH not specified in the publication) [Lutz 2007]; 0.001 mM for thymidine (82°C, pH not specified in the publication) [Lutz 2007]; 0.0015 mM for 2'-deoxyuridine (37°C, pH not specified in the publication) [Lutz 2007]; 0.0087 mM for 2',3'-dideoxy-3'-azidothymidine (82°C, pH not specified in the publication) [Lutz 2007]; 0.03 mM for 2',3'-dideoxythymidine (37°C, pH not specified in the publication) [Lutz 2007]; 0.04 mM for ATP (37°C, pH not specified in the publication) [Lutz 2007]; 0.075 mM for 2',3'-dideoxy-2',3'-didehydrothymidine (37°C, pH not specified in the publication) [Lutz 2007]; 0.114 mM for dioxolane thymidine (37°C, pH not specified in the publication) [Lutz 2007]; 0.132 mM for 2'-fluoro-5-methyl-beta-L-arabinofuranosyluracil (37°C, pH not specified in the publication) [Lutz 2007]; 0.187 mM for ATP (82°C, pH not specified in the publication) [Lutz 2007]
kcat in Thermotoga maritima: 0.29 s-1 for 2',3'-dideoxy-3'-azidothymidine (37°C, pH not specified in the publication) [Lutz 2007]; 0.29 s-1 for dioxolane thymidine (37°C, pH not specified in the publication) [Lutz 2007]; 0.3 s-1 for thymidine (37°C, pH not specified in the publication) [Lutz 2007]; 0.33 s-1 for 2',3'-dideoxythymidine (37°C, pH not specified in the publication) [Lutz 2007]; 0.4 s-1 for ATP (37°C, pH not specified in the publication) [Lutz 2007]; 0.41 s-1 for 2',3'-dideoxy-2',3'-didehydrothymidine (37°C, pH not specified in the publication) [Lutz 2007]; 0.5 s-1 for 2'-fluoro-5-methyl-beta-L-arabinofuranosyluracil (37°C, pH not specified in the publication) [Lutz 2007]; 0.7 s-1 for 2'-deoxyuridine (37°C, pH not specified in the publication) [Lutz 2007]; 0.74 s-1 for 5-fluoro-2'-deoxyuridine (37°C, pH not specified in the publication) [Lutz 2007]; 1.6 s-1 for 2',3'-dideoxy-3'-azidothymidine (82°C, pH not specified in the publication) [Lutz 2007]; 3.5 s-1 for ATP (82°C, pH not specified in the publication) [Lutz 2007]; 3.5 s-1 for thymidine (82°C, pH not specified in the publication) [Lutz 2007]
kcat/KM in Thermotoga maritima: 2.5 mM-1 s-1 for dioxolane thymidine (37°C, pH not specified in the publication) [Lutz 2007]; 3.8 mM-1 s-1 for 2'-fluoro-5-methyl-beta-L-arabinofuranosyluracil (37°C, pH not specified in the publication) [Lutz 2007]; 5.4 mM-1 s-1 for 2',3'-dideoxy-2',3'-didehydrothymidine (37°C, pH not specified in the publication) [Lutz 2007]; 10 mM-1 s-1 for ATP (37°C, pH not specified in the publication) [Lutz 2007]; 11 mM-1 s-1 for 2',3'-dideoxythymidine (37°C, pH not specified in the publication) [Lutz 2007]; 18 mM-1 s-1 for ATP (82°C, pH not specified in the publication) [Lutz 2007]; 180 mM-1 s-1 for 2',3'-dideoxy-3'-azidothymidine (82°C, pH not specified in the publication) [Lutz 2007]; 450 mM-1 s-1 for 2',3'-dideoxy-3'-azidothymidine (37°C, pH not specified in the publication) [Lutz 2007]; 480 mM-1 s-1 for 2'-deoxyuridine (37°C, pH not specified in the publication) [Lutz 2007]; 600 mM-1 s-1 for thymidine (37°C, pH not specified in the publication) [Lutz 2007]; 740 mM-1 s-1 for 5-fluoro-2'-deoxyuridine (37°C, pH not specified in the publication) [Lutz 2007]; 3500 mM-1 s-1 for thymidine (82°C, pH not specified in the publication) [Lutz 2007]
Subunits in Thermotoga maritima: homotetramer [Lutz 2007]
Cloning in Thermotoga maritima: heterologously overexpressed in Escherichia coli [Lutz 2007]

Protein in Physarum polycephalum: studied in [Chraibi 1983, Gröbner 1979]
Substrates and products in Physarum polycephalum: ATP + thymidine -> ADP + dTMP (ATP can be substituted by dATP) [Chraibi 1983, Gröbner 1979]
Metals and ions in Physarum polycephalum: Mg2+ (7.5-10 mM, required) [Chraibi 1983]
Inhibitors (-) in Physarum polycephalum: 5-bromodeoxyuridine (competitive to thymidine) [Chraibi 1983]; 5-fluorodeoxyuridine (competitive to thymidine) [Chraibi 1983]; 5-iododeoxyuridine (competitive to thymidine) [Chraibi 1983]; ADP (competitive to ATP) [Chraibi 1983]; Caffeine (competitive to ATP) [Chraibi 1983]; deoxyuridine [Chraibi 1983]; dGDP (competitive to ATP) [Chraibi 1983]; dTDP (competitive to ATP) [Chraibi 1983]; dTMP (competitive to ATP) [Chraibi 1983]; dTTP (non-competitive with thymidine, competitive to ATP) [Chraibi 1983]; dUTP (competitive to ATP) [Chraibi 1983]; dGTP [Gröbner 1979]; dTDP [Gröbner 1979]; dTMP [Gröbner 1979]; dTTP [Gröbner 1979]
Ki in Physarum polycephalum: 0.001-0.0045 mM for 5-iododeoxyuridine (pH 7.5, 27°C) [Chraibi 1983]; 0.0015-0.0055 mM for 5-bromodeoxyuridine (pH 7.5, 27°C) [Chraibi 1983]; 0.014-0.036 mM for dTTP (pH 7.5, 27°C) [Chraibi 1983]; 0.06-0.096 mM for 5-fluorodeoxyuridine (pH 7.5, 27°C) [Chraibi 1983]; 0.27-1.54 mM for deoxyuridine (pH 7.5, 27°C) [Chraibi 1983]; 0.5-0.65 mM for dTDP (pH 7.5, 27°C) [Chraibi 1983]; 3.6-4.7 mM for dTMP (pH 7.5, 27°C) [Chraibi 1983]; 0.0002 mM for dTTP (variant TK-A, 25°C) [Gröbner 1979]; 0.0006 mM for dTTP (variant TK-C, 25°C) [Gröbner 1979]
KM in Physarum polycephalum: 0.0007 mM for thymidine (TK-A, below 0.004 mM deoxythymidine, 25°C) [Gröbner 1979]; 0.001 mM for thymidine (TK-C, below 0.004 mM deoxythymidine, 25°C) [Gröbner 1979]; 0.007 mM for thymidine (TK-A, above 0.004 mM deoxythymidine, 25°C) [Gröbner 1979]; 0.01 mM for thymidine (TK-C, above 0.004 mM deoxythymidine, 25°C) [Gröbner 1979]
Specific activity in Physarum polycephalum: 100 µmol/min/mg [Chraibi 1983]
Source tissue in Physarum polycephalum: plasmodium [Chraibi 1983]
Molecular weight in Physarum polycephalum: 80000 Da (sucrose density gradient centrifugation) [Gröbner 1979]
pH optimum in Physarum polycephalum: 7.5-9 [Chraibi 1983]; 7.5 (TK-A and TK-C) [Gröbner 1979]
pH range in Physarum polycephalum: 7-9.5 (less than 70% of maximal activity above and below) [Chraibi 1983]; 6.9-9.2 [Gröbner 1979]
pI in Physarum polycephalum: 6.3-6.8 (variant TK-C) [Gröbner 1979]; 7.6 (variant TK-B) [Gröbner 1979]; 7.8 (variant TK-A) [Gröbner 1979]
Thermal stability in Physarum polycephalum: 25 °C (enzyme TK-A and TK-C: half-life 25 h) [Gröbner 1979]; 40 °C (no activity after 2,5 h) [Gröbner 1979]
Purification in Physarum polycephalum: 3 variants TK-A, TK-B, TK-C [Gröbner 1979]

References:
[Chraibi 1983] Chraibi, R.; Wright, M. Characterization of the thymidine kinase of Physarum polycephalum (1983), J. Biochem., 93, 323-330.
[Gröbner 1979] Gröbner, P. Thymidine kinase enzyme variants in Physarum polycephalum. Kinetics and properties of the enzyme variants (1979), J. Biochem., 86, 1607-1614.
[Birringer 2005] Birringer, M.S.; Claus, M.T.; Folkers, G.; Kloer, D.P.; Schulz, G.E.; Scapozza, L. Structure of a type II thymidine kinase with bound dTTP (2005), FEBS Lett., 579, 1376-1382.
[Sandrini 2006] Sandrini, M.P.; Clausen, A.R.; Munch-Petersen, B.; Piskur, J. Thymidine kinase diversity in bacteria (2006), Nucleosides Nucleotides Nucleic Acids, 25, 1153-1158.
[Skovgaard 2012] Skovgaard, T.; Uhlin, U.; Munch-Petersen, B. Comparative active-site mutation study of human and Caenorhabditis elegans thymidine kinase 1 (2012), FEBS J., 279, 1777-1787.
[Clausen 2012] Clausen, A.R.; Girandon, L.; Ali, A.; Knecht, W.; Rozpedowska, E.; Sandrini, M.P.; Andreasson, E.; Munch-Petersen, B.; Piskur, J. Two thymidine kinases and one multisubstrate deoxyribonucleoside kinase salvage DNA precursors in Arabidopsis thaliana (2012), FEBS J., 279, 3889-3897.
[Mutahir 2013] Mutahir, Z.; Clausen, A.R.; Andersson, K.M.; Wisen, S.M.; Munch-Petersen, B.; Piskur, J. Thymidine kinase 1 regulatory fine-tuning through tetramer formation (2013), FEBS J., 280, 1531-1541.
[Sun 2010a] Sun, X.E.; Sharling, L.; Muthalagi, M.; Mudeppa, D.G.; Pankiewicz, K.W.; Felczak, K.; Rathod, P.K.; Mead, J.; Striepen, B.; Hedstrom, L. Prodrug activation by Cryptosporidium thymidine kinase (2010), J. Biol. Chem., 285, 15916-15922.
[Timm 2015] Timm, J.; Bosch-Navarrete, C.; Recio, E.; Nettleship, J.E.; Rada, H.; Gonzalez-Pacanowska, D.; Wilson, K.S. Structural and kinetic characterization of thymidine kinase from Leishmania major (2015), PLoS Negl. Trop. Dis., 9, e0003781.
[Lutz 2007] Lutz, S.; Lichter, J.; Liu, L. Exploiting temperature-dependent substrate promiscuity for nucleoside analogue activation by thymidine kinase from Thermotoga maritima (2007), J. Am. Chem. Soc., 129, 8714-8715 .